Reaction: H2O + Benzyloxycarbonyl-Ala-Ala-Nva-p-nitroanilide <-> Nva-p-nitroanilide + Benzyloxycarbonyl-Ala-Ala (SABIO-RK)

Bacillus subtilis: subtilisin (EC 3.4.21.62).
  - Benzyloxycarbonyl-Ala-Ala-Nva-p-nitroanilide + H2O => Benzyloxycarbonyl-Ala-Ala + Nva-p-nitroanilide; rate law Michaelis-Menten; pH 8.5, 25 °C; Km(Benzyloxycarbonyl-Ala-Ala-Nva-p-nitroanilide) 2.41e-05 M, kcat 51.8 s^-1